Toluene degradation in Pseudomonas putida
Subsystem of Nogales2020 - Genome-scale metabolic network of Pseudomonas putida (iJN1462) (BioModels BIOMD0000001093), a genome-scale metabolic model of Pseudomonas putida. It holds 3 reactions and 3 genes.
The model assigns no subsystems; reactions are grouped by the KEGG pathway of their KEGG reaction, so a group may be only a fragment of its pathway.

- 4-Hydroxybenzaldehyde + H2O + NAD+ -> 4-Hydroxybenzoate + 2 H+ + NADH in the cytosol. 4-hydroxybenzaldehyde dehydrogenase (EC 1.2.1.64, 1.2.1.28), encoded by vdh.
- Benzyl alcohol + NAD+ -> Benzaldehyde + H+ + NADH in the cytosol. Benzyl alcohol dehydrogenase (EC 1.1.1.90, 1.1.1.21, 1.1.1.1), encoded by pWW0_128.
- Benzaldehyde + H2O + NAD+ -> Benzoate + 2 H+ + NADH in the cytosol. Benzaldehyde dehydrogenase (EC 1.2.1.29, 1.2.1.28), encoded by pWW0_131.